Causal activity model. Organism: Saccharomyces cerevisiae S288C.

1. activity of CHK1 [genetic interaction: PMID 18593882]
   is causally upstream of or within replication fork processing [genetic interaction: PMID 18593882]

Gene products: CHK1

Model: enabled by CHK1 Scer